Ortholog: 2',3'-cyclic-nucleotide 2'-phosphodiesterase
KEGG ortholog K09769
Symbol: ymdB
EC: 3.1.4.16

Reactions catalysed
- 2',3'-Cyclic AMP + H2O <=> 3'-AMP (R03537)
- 2',3'-Cyclic UMP + H2O <=> 3'-UMP (R03538)
- 2',3'-Cyclic CMP + H2O <=> 3'-CMP (R03929)
- 2',3'-Cyclic GMP + H2O <=> Guanosine 3'-phosphate (R05135)

Pathways
- Purine metabolism (map00230)
- Pyrimidine metabolism (map00240)
- Metabolic pathways (map01100)

Functional classification
- Enzymes > 3. Hydrolases > 3.1  Acting on ester bonds > 3.1.4  Phosphoric-diester hydrolases > 3.1.4.16  2',3'-cyclic-nucleotide 2'-phosphodiesterase

Genes in model organisms
- Bacillus subtilis subsp. subtilis 168: ymdB

Cross-references
- COG: COG1692
- GO: 0008663

References
- Diethmaier C et al. The YmdB phosphodiesterase is a global regulator of late adaptive responses in Bacillus subtilis. J Bacteriol 196:265-75 (2014) doi:10.1128/JB.00826-13
- Mamou G et al. Early Developmental Program Shapes Colony Morphology in Bacteria. Cell Rep 14:1850-7 (2016) doi:10.1016/j.celrep.2016.01.071
